Pathway figure: Research progress on the therapeutic effects of effective components of traditional Chinese medicine in the treatment of gastric cancer precursors through modulation of multiple signaling pathways
Paper: Research progress on the therapeutic effects of effective components of traditional Chinese medicine in the treatment of gastric cancer precursors through modulation of multiple signaling pathways. Lichao Han, et al. Front Oncol. 2025;15(NA). PMC12127168, F3
Automatic matches of the figure's words to Homo sapiens gene names (unchecked): ZNRF3, APC, CTNNB1

Caption: The interaction of key factors upstream and downstream in the Wnt/β-catenin signaling pathway
